taxane 9alpha-hydroxylase
Rhea reaction RHEA:79167

Enzyme classification: EC 1.14.14.185, taxane 9alpha-hydroxylase
Equation: 4alpha,5beta-5,20-epoxytax-11-ene-4-ol + reduced [NADPH--hemoprotein reductase] + O2 = 4alpha,5beta-5,20-epoxytax-11-ene-4,9-diol + oxidized [NADPH--hemoprotein reductase] + H2O + H(+)
Left side:
- 4alpha,5beta-5,20-epoxytax-11-ene-4-ol: CHEBI:229707; formula C20H32O2, charge 0; SMILES CC1=C2CC[C@]3(C)CC[C@H]4OC[C@@]4(O)[C@H]3C[C@H](CC1)C2(C)C
- reduced [NADPH--hemoprotein reductase]: GENERIC:11964; reactive part FMNH2 (CHEBI:57618)
- O2 [dioxygen]: CHEBI:15379; formula O2, charge 0; SMILES O=O
Right side:
- 4alpha,5beta-5,20-epoxytax-11-ene-4,9-diol [4α,5β,9α-5,20-epoxytax-11-ene-4,9-diol]: CHEBI:229708; formula C20H32O3, charge 0; SMILES CC1=C2C[C@H](O)[C@]3(C)CC[C@H]4OC[C@@]4(O)[C@H]3C[C@H](CC1)C2(C)C
- oxidized [NADPH--hemoprotein reductase]: GENERIC:11965; reactive part FMN (CHEBI:58210)
- H2O [water]: CHEBI:15377; formula H2O, charge 0; SMILES O
- H(+) [hydron]: CHEBI:15378; formula H, charge 1; SMILES [H+]
Reaction SMILES (left to right): [H][C@]12CCC(C)=C(CC[C@]3(C)CC[C@H]4OC[C@@]4(O)[C@@]3([H])C1)C2(C)C.CC1=C(C)C=C2C(=C1)NC1=C(NC(=O)NC1=O)N2C[C@H](O)[C@H](O)[C@H](O)COP(=O)([O-])[O-].O=O>>[H][C@]12CCC(C)=C(C[C@H](O)[C@]3(C)CC[C@H]4OC[C@@]4(O)[C@@]3([H])C1)C2(C)C.CC1=C(C)C=C2C(=C1)/N=C1/C(=O)[N-]C(=O)N=C1N2C[C@H](O)[C@H](O)[C@H](O)COP(=O)([O-])[O-].[H]O[H].[H+]
Status: approved, chemically balanced.
Cross-references: MetaCyc RXN-24303; KEGG R13290

Enzymes curated in Swiss-Prot (1 proteins, 1 organisms):
- Taxus chinensis (Chinese yew) (Taxus wallichiana var. chinensis): T9aOH, Taxane 9-alpha-hydroxylase 1 (A0A291FB00; physiological direction left-to-right; experimental; PMID:37897038, PMID:38271490)

Literature: PMID:37897038
